# SO0193 regulon

Organism: Shewanella baltica OS155
Source: RegPrecise 3
Regulator type: Transcription factor
Regulation mode: repressor
Size: 2 genes in 1 operons
Method: comparative genomics reconstruction; positions are relative to the first gene's start codon

Regulated operons:
- SO0193-lplT. Site: ATTTTGAACGTTGTTTTTTAT at -66 (score 6.2). Genes: SO0193 (Sbal_4185): fatty acid metabolism/phospholipid synthesis transcriptional regulator, TetR family; lplT (Sbal_4184): Lysophospholipid transporter LplT / 2-acylglycerophosphoethanolamine acyltransferase (EC 2.3.1.40) / Acyl-[acyl-carrier-protein] synthetase (EC 6.2.1.20).

Biological process: Fatty acid metabolism
Regulator family: TetR
Regulator locus tag: Sbal_4185
Regulog: SO0193 - Shewanellaceae
